Drug group: Imipramine
KEGG drug group DG00928

Class
Neuropsychiatric agent
DG01730  Non-selective monoamine reuptake inhibitor
DG01728  Tricyclic antidepressant
Metabolizing enzyme substrate
DG01892  CYP1A2 substrate
DG01639  CYP2C19 substrate
DG01644  CYP2D6 substrate
DG01633  CYP3A/CYP3A4 substrate
DG02913  CYP3A4 substrate

Members
D08070  Imipramine (INN)
D00815  Imipramine hydrochloride (JP19/USP)  <JP/US>
D08071  Imipramine pamoate (USP)  <US>

Comment
ATC code: N06AA02
